A biochemical reaction

Equation:
Succinyl-CoA + (R)-2-Methylmalate <=> Succinate + (3R)-Citramalyl-CoA

Compounds:
- Succinate (C00042, C4H6O4)
- Succinyl-CoA (C00091, C25H40N7O19P3S)
- (R)-2-Methylmalate (C02612, C5H8O5)
- (3R)-Citramalyl-CoA (C20746, C26H42N7O20P3S)

Substrate-product pairs:
- Succinate / Succinyl-CoA (RC00014)
- (R)-2-Methylmalate / (3R)-Citramalyl-CoA (RC00014)

This reaction is succinyl-CoA:(R)-citramalate CoA-transferase.
KEGG reaction R10640

Enzymes:
- succinyl-CoA---D-citramalate CoA-transferase (EC 2.8.3.20)

Orthologs:
- succinyl-CoA---D-citramalate CoA-transferase (sct, K18313)

Cross-references:
- RHEA: 38282
